Organism: Homo sapiens
Source: CORUM
Cell line: U2OS cells
Purification: anti bait coimmunoprecipitation; molecular sieving
Reference: PMID 15664193

Subunits (3):
- CDKN1A (cyclin dependent kinase inhibitor 1A): Cyclin-dependent kinase inhibitor 1
- HSP90AA1 (heat shock protein 90 alpha family class A member 1): Heat shock protein HSP 90-alpha
- FKBPL (FKBP prolyl isomerase like): FK506-binding protein-like

Complex: HSP90-CIP1-FKBPL complex
The results show that the ability of WISp39 to stabilize p21 is dependent on its ability to bind and recruit Hsp90.
Functions: protein folding; DNA damage response; protein stabilization
